Possible Homo sapiens genes, matched automatically to the figure's text: COL4A6, TNC, LAMC2, LAMA3, THBS1, LAMB3, LAMC1, ITGA6, ITGB4, FN1, MYLK, CDK2, BAX, BCL2, FGF1, VEGFA, PTEN, YWHAZ, CDKN1A, FGF2, GAB1, JUN, BDNF, BAD, FAS, ABL1, ERBB2, MAPK1, CDK4, CDKN1B, PDGFA, CTNNB1, MDM2, EGFR, HRAS, TGFB3, PRKCA, CASP3, CTNND1, DUSP1, ERBB4, ERBB3, KDR, ARAF, FGFR3, PRKCG, PTGS2, TGFBR2, TGFBR1, ITPR3, GNAI3, PRKCZ

Caption: Nodes in orange denote pathways identified as relevant in both literature and enrichment analysis, nodes in blue depicts pathways of relevance according to enrichment analysis. Node size scales with the number of gene symbols encoded in each pathway term.
Paper: Protein Interactome of Muscle Invasive Bladder Cancer. Akshay Bhat, et al. PLoS One. 2015;10(1):e0116404. PMC4287622, F3
Pathway figure: Protein Interactome of Muscle Invasive Bladder Cancer
